Type: protein family
Organism: Homo sapiens

Curated causal relations that act on it:
- CBX1 (Chromobox protein homolog 1) up-regulates the activity of [this protein family] by binding.
  Evidence (PMID 19111658; Homo sapiens): A core characteristic of heterochromatin is its association with heterochromatin protein 1 (HP1) proteins, a highly conserved family of chromosomal proteins that bind to di- and trimethylated H3K9 via a conserved N-terminal domain called the chromodomain (CD) HP1 proteins are a highly conserved family of eukaryotic proteins that bind to methylated [this protein family] lysine 9 (H3K9) and are required for heterochromatic gene silencing.
- CBX3 (Chromobox protein homolog 3) up-regulates the activity of [this protein family] by binding.
  Evidence (PMID 19111658; Homo sapiens): A core characteristic of heterochromatin is its association with heterochromatin protein 1 (HP1) proteins, a highly conserved family of chromosomal proteins that bind to di- and trimethylated H3K9 via a conserved N-terminal domain called the chromodomain (CD) HP1 proteins are a highly conserved family of eukaryotic proteins that bind to methylated [this protein family] lysine 9 (H3K9) and are required for heterochromatic gene silencing.
- CBX5 (Chromobox protein homolog 5) up-regulates the activity of [this protein family] by binding.
  Evidence (PMID 19111658; Homo sapiens): A core characteristic of heterochromatin is its association with heterochromatin protein 1 (HP1) proteins, a highly conserved family of chromosomal proteins that bind to di- and trimethylated H3K9 via a conserved N-terminal domain called the chromodomain (CD) HP1 proteins are a highly conserved family of eukaryotic proteins that bind to methylated [this protein family] lysine 9 (H3K9) and are required for heterochromatic gene silencing.
- ZMYND11 (Zinc finger MYND domain-containing protein 11) up-regulates the activity of [this protein family] by binding.
  Evidence (PMID 24675531): We found that full-length BS69 specifically interacted with H3K36me3 in native nucleosome co-immunoprecipitation (co-IP) experiments. We propose that BS69 specifically associates with H3K36me3-enriched chromatin through the PWWP domain, which facilitates the recruitment of MYND-bound transcription and chromatin remodeling factors including EZH2, HDAC1, Brg1 and E2F6 to target gene loci, thereby repressing target gene transcription.
- KDM1A (Lysine-specific histone demethylase 1A) up-regulates the activity of [this protein family] by demethylation.
  Evidence (PMID 15620353; Homo sapiens, HeLa cell): Here, we provide evidence that LSD1 (KIAA0601), a nuclear homolog of amine oxidases, functions as a histone demethylase and transcriptional corepressor. LSD1 specifically demethylates [this protein family] lysine 4, which is linked to active transcription.
- KDM5A (Lysine-specific demethylase 5A) up-regulates the activity of [this protein family] by demethylation.
  Evidence (PMID 30246379; Homo sapiens): KDM5 subfamily is capable of removing tri‐ and di‐ methyl marks from lysine 4 on [this protein family] (H3K4). Depending on the methylation site, its effect on transcription can be either activating or repressing.
- KDM5B (Lysine-specific demethylase 5B) up-regulates the activity of [this protein family] by demethylation.
  Evidence (PMID 30246379; Homo sapiens): KDM5 subfamily is capable of removing tri‐ and di‐ methyl marks from lysine 4 on [this protein family] (H3K4). Depending on the methylation site, its effect on transcription can be either activating or repressing.
- KDM5C (Lysine-specific demethylase 5C) up-regulates the activity of [this protein family] by demethylation.
  Evidence (PMID 30246379; Homo sapiens): KDM5 subfamily is capable of removing tri‐ and di‐ methyl marks from lysine 4 on [this protein family] (H3K4). Depending on the methylation site, its effect on transcription can be either activating or repressing.
- KDM5D (Lysine-specific demethylase 5D) up-regulates the activity of [this protein family] by demethylation.
  Evidence (PMID 30246379; Homo sapiens): KDM5 subfamily is capable of removing tri‐ and di‐ methyl marks from lysine 4 on [this protein family] (H3K4). Depending on the methylation site, its effect on transcription can be either activating or repressing.
- P2RY2 (P2Y purinoceptor 2) up-regulates the activity of [this protein family] by demethylation.
  Evidence (PMID 30246379; Homo sapiens): KDM5 subfamily is capable of removing tri‐ and di‐ methyl marks from lysine 4 on [this protein family] (H3K4). Depending on the methylation site, its effect on transcription can be either activating or repressing.
- HMT (complex: KMT2D, WDR5, ASH2L) up-regulates the activity of [this protein family] by methylation.
  Evidence (PMID 17500065; Homo sapiens): Here we show that while ectopically expressed PTIP is capable of interacting with DNA damage response proteins including 53BP1, endogenous PTIP, and a novel protein PA1 are both components of a Set1-like histone methyltransferase (HMT) complex that also contains ASH2L, RBBP5, WDR5, hDPY-30, NCOA6, SET domain-containing HMTs MLL3 and MLL4, and substoichiometric amount of JmjC domain-containing putative histone demethylase UTX. PTIP complex carries robust HMT activity and specifically methylates lysine 4 (K4) on [this protein family].
- Polycomb repressive complex 2 (complex: EED, RBBP4, SUZ12, EZH2, AEBP2) up-regulates the activity of [this protein family] by methylation.
  Evidence (PMID 24987060; Homo sapiens): The presence of trimethylation of H3K27 (H3K27me3) at promoter regions is associated with gene repression. This modification is generated by the Polycomb repressive complex 2 (PRC2), composed of the SET domain-containing histone methyltransferase (HMT) EZH2 (enhancer of zeste homolog 2) or its functional homologue EZH1, and core accessory proteins (EED, SUZ12, and RbAp48) (Fig. 1A).
- SETD5 (Histone-lysine N-methyltransferase SETD5) up-regulates the activity of [this protein family] by methylation.
  Evidence (PMID 31515109; in vitro): SETD5 Exhibits Intrinsic Methyltransferase Activity on H3K36. This assay showed that SETD5 has specific histone methyltransferase activity toward K36 but not for other residues such as K4 and K27 (Figure 8B). we revealed that SETD5 is endowed with H3K36 methyltransferase, which is necessary for RNA elongation and processing and, ultimately, correct gene transcription.
- SETDB2 (Histone-lysine N-methyltransferase SETDB2) up-regulates the activity of [this protein family] by methylation.
  Evidence (PMID 20404330; Homo sapiens): Here, we have characterized a previously undescribed member of the histone H3K9 methyltransferase family named CLLD8 (or SETDB2 or KMT1F). This protein contributes to the trimethylation of both interspersed repetitive elements and centromere-associated repeats and participates in the recruitment of heterochromatin protein 1 to centromeres. Methylation of [this protein family] at lysine 9 (H3K9) has emerged as an important player in the formation of heterochromatin, chromatin condensation, and transcriptional repression.
- AURKB (Aurora kinase B) up-regulates [this protein family] by phosphorylation.
  Evidence (PMID 10464286; Homo sapiens): Phosphorylation at ser-11 (h3s10ph) by aurkb is crucial for chromosome condensation and cell-cycle progression during mitosis and meiosis.
- AURKC (Aurora kinase C) up-regulates [this protein family] by phosphorylation.
  Evidence (PMID 12588998; Homo sapiens): Phosphorylation at ser-11 (h3s10ph) by aurkb is crucial for chromosome condensation and cell-cycle progression during mitosis and meiosis. Phosphorylation at ser-11 (h3s10ph) by aurkb is crucial for chromosome condensation and cell-cycle progression during mitosis and meiosis.
- PRKACA (cAMP-dependent protein kinase catalytic subunit alpha) up-regulates [this protein family] by phosphorylation.
  Evidence (PMID 10464286; Homo sapiens): Identification of a novel phosphorylation site on [this protein family] coupled with mitotic chromosome condensation.
- PRKCD (Protein kinase C delta type) up-regulates the activity of [this protein family] by phosphorylation.
  Evidence (PMID 19363025; Homo sapiens): We identify protein kinase c-delta as the kinase responsible for h3t45ph in vitro and in vivo. Given the nucleosomal position of h3t45, we postulate that h3t45ph induces structural change within the nucleosome to facilitate dna nicking and/or fragmentation.
- TLK1 (Serine/threonine-protein kinase tousled-like 1) up-regulates the activity of [this protein family] by phosphorylation.
  Evidence (PMID 11314006; in vitro; The effect has been demonstrated using Q9UKI8-2): Purified tlk1b phosphorylated [this protein family] at s(10) with high specificity both in a mix of core histones and in isolated chromatin, suggesting that [this protein family] is a physiological substrate for tlk1b. Phosphorylation of H3 has been linked to the activation of the immediate-early genes upon mitogenic stimulation, and to chromatin condensation during mitotic/meiotic events.
- SLBP (Histone RNA hairpin-binding protein) increases the expression of [this protein family] by translation regulation.
  Evidence (PMID 19155325; Homo sapiens, U2-OS cell): Synthesis of mature histone mRNA requires only a single processing reaction: an endonucleolytic cleavage between a conserved stem-loop and a purine-rich downstream element to form the 3' end. The stem-loop binding protein (SLBP) is required for processing, and following processing, histone mRNA is transported to the cytoplasm, where SLBP participates in translation of the histone mRNA We used radiolabeled probes generated by PCR targeting the open reading frame (ORF) to detect histones H2A, H2B, H3, H4, and H1 and used 7SK snRNA as a loading control (Fig. 2A). The abundance of histone H2A, H2B, H3, and H4 mRNAs is reduced to 37% to 70% of control levels in the SLBP knockdown cells when compared to the C2 control.
- CTNNB1 (Catenin beta-1) down-regulates the activity of [this protein family] (indirect).
  Evidence (PMID 16510874; Homo sapiens): Beta-cat promotes h3k4 trimethylation at the c-myc gene in vivo. H3k4 trimethylation in vivo requires prior ubiquitination of h2b, and we find that ubiquitin is necessary for transcription initiation on chromatin but not nonchromatin templates in vitro. Chromatin immunoprecipitation experiments reveal that beta-cat recruits pygopus, bcl-9/legless, and mll/set1-type complexes to the c-myc enhancertogether with the negative wnt regulators, apc, and betatrcp.
- UNII-XH2662798I (chemical) down-regulates [this protein family] (indirect).
  Evidence (PMID 20068082; Homo sapiens): Pf-00477736 also significantly enhances docetaxel efficacy in vitro and in vivo, in association with decreased cdc25c cytoplasmic phosphorylation (ser216) and [this protein family] phosphorylation (ser10)(42).
- CBP/p300 (complex: EP300, CREBBP) down-regulates the activity of [this protein family] by acetylation.
  Evidence (PMID 21131905; Homo sapiens): These results highlight the substrate and site specificities of hats in cells, demonstrate the distinct roles of gcn5/pcaf- and cbp/p300-mediated histone acetylations in gene activation, and suggest an important role of cbp/p300-mediated h3k18/27ac in nr-dependent transcription.
- EP300 (Histone acetyltransferase p300) down-regulates the activity of [this protein family] by acetylation; acting in CBP/p300.
  Evidence (PMID 21131905; Homo sapiens): These results highlight the substrate and site specificities of hats in cells, demonstrate the distinct roles of gcn5/pcaf- and cbp/p300-mediated histone acetylations in gene activation, and suggest an important role of cbp/p300-mediated h3k18/27ac in nr-dependent transcription.
- KAT2A (Histone acetyltransferase KAT2A) down-regulates the activity of [this protein family] by acetylation; acting in SAGA complex.
  Evidence (PMID 34811519; Homo sapiens): The HAT module within the SAGA and ADA complexes acetylates [this protein family], mainly on residues K9 and K14.
- KAT2B (Histone acetyltransferase KAT2B) down-regulates the activity of [this protein family] by acetylation; acting in SAGA complex.
  Evidence (PMID 34811519; Homo sapiens): The HAT module within the SAGA and ADA complexes acetylates [this protein family], mainly on residues K9 and K14.
- MAML1 (Mastermind-like protein 1) down-regulates the activity of [this protein family] by acetylation.
  Evidence (PMID 17300219; Homo sapiens): The n-terminal domain of maml1 directly interacts with both p300 and histones, and the p300-maml1 complex specifically acetylates [this protein family] and h4 tails in chromatin.
- SAGA complex (complex: ATXN7, SUPT3H, TADA3, TAF5L, SUPT7L, TAF10, ATXN7L3, TAF1A, TAF12, TAF9, TAF2, TAF8, TADA2B, SUPT20H, KAT2A, KAT2B, TADA1, SGF29, ENY2, USP22, TRRAP, TAF6L) down-regulates the activity of [this protein family] by acetylation.
  Evidence (PMID 34811519; Homo sapiens): The HAT module within the SAGA and ADA complexes acetylates [this protein family], mainly on residues K9 and K14.
- BAZ2B (Bromodomain adjacent to zinc finger domain protein 2B) down-regulates the activity of [this protein family] by binding.
  Evidence (PMID 31999386; Homo sapiens; inferred from 70% of family members): The BAZ2B bromodomain has been shown to bind to acetylated H3K14 (H3K14ac), whose presence at promoter regions is generally associated with gene activation. This suggests a potential role for BAZ2B in transcriptional activation.
- Sin3B_complex (complex: SIN3B, HDAC1, PHF12, MORF4L1) down-regulates the activity of [this protein family] by binding.
  Evidence (PMID 21041486; Homo sapiens, HEK-293 cell; inferred from 70% of family members): We report here the identification of a mammalian complex containing the corepressor Sin3B, the histone deacetylase HDAC1, Mrg15, and the PHD finger-containing Pf1 and show that this complex plays important roles in regulation of transcription. Sin3B, Pf1, Mrg15, and HDAC1 associate within a stable complex that binds H3K4me3/H3K36me3-enriched nucleosomes. We identify mammalian Pf1, a PHD finger protein, as a homologue of Rco1, and show that all four components, Sin3B, HDAC1, Mrg15, and Pf1, can form a stable complex, which is recruited downstream of the transcriptional start site through complex interactions with histones. these results indicate that the Pf1/Sin3B-containing complex is recruited at discrete sites within actively transcribed loci, likely through its interaction with H3K4me3/H3K36me3-enriched chromatin.
- JMJD1C (Jumonji domain-containing protein 1C) down-regulates the activity of [this protein family] by demethylation.
  Evidence (PMID 32034158; Homo sapiens, HEK-293 cell): We now determine that JMJD1C is recruited by USF-1 to various lipogenic genes for H3K9 demethylation to enhance chromatin accessibility in the fed state.
- KDM4B (Lysine-specific demethylase 4B) down-regulates the activity of [this protein family] by demethylation.
  Evidence (PMID 30759871; Homo sapiens): The KDM4 family of Jumonj domain histone demethylases specifically target di- and tri-methylated lysine 9 on [this protein family] (H3K9me3), removing a modification central to defining heterochromatin and gene repression. The majority of studies regarding its function describe it as an activator that removes repressive H3K9me3 and H3K9me2 at or near regulated promoters in order to facilitate expression of the indicated pathways.
- KDM4C (Lysine-specific demethylase 4C) down-regulates the activity of [this protein family] by demethylation.
  Evidence (PMID 29207681; Homo sapiens): As one member of the Jumonji-C histone demethylase family, JMJD2C has the ability to demethylate tri- or di-methylated histone 3 and 2 in either K9 (lysine residue 9) or K36 (lysine residue 36) sites by an oxidative reaction, thereby affecting heterochromatin formation, genomic imprinting, X-chromosome inactivation, and transcriptional regulation of genes.JMJD2C has been proved to be a demethylase for H3K9 methylation, in the manner of catalyzing the demethylation of H3K9me3/me2 (the known repressive markers of gene regulation), a histone mark found in heterochromatin associated with euchromatic transcriptional silencing and heterochromatin formation
- KDM6A (Lysine-specific demethylase 6A) down-regulates the activity of [this protein family] by demethylation.
  Evidence (PMID 24561908; Homo sapiens; This tri-methylation is associated with the downregulation of nearby genes via the formation of heterochromatic regions.): Ubiquitously Transcribed Tetratricopeptide Repeat on chromosome X (UTX) and Jumonji D3 (JMJD3) as novel histone demethylases that catalyze the removal of di- and trimethyl groups on [this protein family] lysine 27, thereby promoting target gene activation.
- KDM6B (Lysine-specific demethylase 6B) down-regulates the activity of [this protein family] by demethylation.
  Evidence (PMID 24561908; Homo sapiens; This tri-methylation is associated with the downregulation of nearby genes via the formation of heterochromatic regions.): Ubiquitously Transcribed Tetratricopeptide Repeat on chromosome X (UTX) and Jumonji D3 (JMJD3) as novel histone demethylases that catalyze the removal of di- and trimethyl groups on [this protein family] lysine 27, thereby promoting target gene activation.
- PHF2 (Lysine-specific demethylase PHF2) down-regulates the activity of [this protein family] by demethylation.
  Evidence (PMID 21532585; Homo sapiens): PHF2, a jmjC demethylase, is enzymatically inactive by itself, but becomes an active H3K9Me2 demethylase through PKA-mediated phosphorylation. This modification leads to targeting of the PHF2–ARID5B complex to its target promoters, where it removes the repressive H3K9Me2 mark.
- Set1-Ash2 HMT complex (complex: SETD1A, WDR5, ASH2L) down-regulates the activity of [this protein family] by methylation.
  Evidence (PMID 12670868; Homo sapiens): The Set1/Ash2 HMT methylates [this protein family] at Lys 4 (K4), but not if the neighboring K9 residue is already methylated.
- CHEK1 (Serine/threonine-protein kinase Chk1) down-regulates the activity of [this protein family] by phosphorylation.
  Evidence (PMID 18243098; Homo sapiens): We identify chk1 as the kinase responsible for h3-t11 phosphorylation. H3-t11 phosphorylation occurs throughout the cell cycle and is chk1 dependent in vivo.Phosphorylation at thr-12 (h3t11ph) by pkn1 is a specific tag for epigenetic transcriptional activation that promotes demethylation of lys-10 (h3k9me) by kdm4c/jmjd2c.
- PIM (protein family: PIM1, PIM3, PIM2) down-regulates the activity of [this protein family] by phosphorylation.
  Evidence (PMID 17643117; Homo sapiens): Pim1-dependent phosphorylation of [this protein family] at serine 10 is required for myc-dependent transcriptional activation and oncogenic transformation.
- PIM1 (Serine/threonine-protein kinase pim-1) down-regulates the activity of [this protein family] by phosphorylation.
  Evidence (PMID 17643117; Homo sapiens): Pim1-dependent phosphorylation of [this protein family] at serine 10 is required for myc-dependent transcriptional activation and oncogenic transformation.
- RPS6K (protein family: RPS6KA5, RPS6KA4, RPS6KA3, RPS6KA2, RPS6KA1) down-regulates the activity of [this protein family] by phosphorylation.
  Evidence (PMID 10464286; Homo sapiens): Phosphorylation at ser-11 (h3s10ph) by rps6ka4 and rps6ka5 is important during interphase because it enables the transcription of genes following external stimulation, like mitogens, stress, growth factors or uv irradiation and result in the activation of genes, such as c-fos and c-jun.
- RPS6KA1 (Ribosomal protein S6 kinase alpha-1) down-regulates the activity of [this protein family] by phosphorylation.
  Evidence (PMID 14625384; Homo sapiens): Phosphorylation at ser-11 (h3s10ph) by rps6ka4 and rps6ka5 is important during interphase because it enables the transcription of genes following external stimulation, like mitogens, stress, growth factors or uv irradiation and result in the activation of genes, such as c-fos and c-jun.
- RPS6KA3 (Ribosomal protein S6 kinase alpha-3) down-regulates the activity of [this protein family] by phosphorylation.
  Evidence (PMID 10464286; Homo sapiens): Phosphorylation at ser-11 (h3s10ph) by rps6ka4 and rps6ka5 is important during interphase because it enables the transcription of genes following external stimulation, like mitogens, stress, growth factors or uv irradiation and result in the activation of genes, such as c-fos and c-jun.
- RPS6KA5 (Ribosomal protein S6 kinase alpha-5) down-regulates the activity of [this protein family] by phosphorylation.
  Evidence (PMID 10464286; Homo sapiens): Phosphorylation at ser-11 (h3s10ph) by rps6ka4 and rps6ka5 is important during interphase because it enables the transcription of genes following external stimulation, like mitogens, stress, growth factors or uv irradiation and result in the activation of genes, such as c-fos and c-jun.
- AKT (protein family: AKT1, AKT2, AKT3) acts, with unknown effect, on [this protein family] by phosphorylation.
  Evidence (PMID 12588998; Homo sapiens): Additionally, active akt1 kinase strongly phosphorylates [this protein family] at serine 10 in vitro
- AKT1 (RAC-alpha serine/threonine-protein kinase) acts, with unknown effect, on [this protein family] by phosphorylation.
  Evidence (PMID 12588998; Homo sapiens): Additionally, active akt1 kinase strongly phosphorylates [this protein family] at serine 10 in vitro
- AURKA (Aurora kinase A) acts, with unknown effect, on [this protein family] by phosphorylation.
  Evidence (PMID 12234980; Mus musculus): In the present study, chromosome number instability and increased tumor invasiveness were noted in constitutively AIM-1-overexpressing cells in vivo. Increased mitotic Ser-10 phosphorylation was also observed in various colorectal tumor cells with high AIM-1 expression levels. These data suggest that increased H3 histone phosphorylation as a result of AIM-1 overexpression is a major precipitating factor of chromosome instability and, thus, may play a role in carcinogenesis.
- FYN (Tyrosine-protein kinase Fyn) acts, with unknown effect, on [this protein family] by phosphorylation.
  Evidence (PMID 15537652; Homo sapiens): Here we provide evidence that fyn kinase, a member of the src kinase family, is involved in the uvb-induced phosphorylation of [this protein family] at serine 10
- MAPK14 (Mitogen-activated protein kinase 14) acts, with unknown effect, on [this protein family] by phosphorylation.
  Evidence (PMID 10806218; Homo sapiens): More importantly, incubation of active erk2 or p38 kinase with h3 protein resulted in phosphorylation of h3 at serine 10 in vitro. These results suggest that erk and p38 kinase are at least two important mediators of phosphorylation of h3 at serine 10.
- PAK1 (Serine/threonine-protein kinase PAK 1) acts, with unknown effect, on [this protein family] by phosphorylation.
  Evidence (PMID 12151336; Homo sapiens): [this protein family] is a substrate of pak1 both in vitro and in vivo, and it specifically interacted with pak1 but not pak2 or pak3. Site-directed mutagenesis indicated that pak1 phosphorylates [this protein family] on ser10.
- PBK (Lymphokine-activated killer T-cell-originated protein kinase) acts, with unknown effect, on [this protein family] by phosphorylation.
  Evidence (PMID 16982762; Homo sapiens): Pbk/topk could phosphorylate [this protein family] at ser10 in vitro and in vivo, and mediated its growth-promoting effect through [this protein family] modification.
- RPS6KA4 (Ribosomal protein S6 kinase alpha-4) acts, with unknown effect, on [this protein family] by phosphorylation.
  Evidence (PMID 12773393; Mus musculus): The results presented here show that MSK2 and, to a lesser extent, MSK1 are the major protein kinases required for the phosphorylation of [this protein family] at both Ser10 and Ser28
- TGM2 (Protein-glutamine gamma-glutamyltransferase 2) acts, with unknown effect, on [this protein family] by phosphorylation.
  Evidence (PMID 16407273; Homo sapiens): Tg2 is able to phosphorylate purified histone proteins, and h3 and h1 in chromatin preparations, and it is associated with chromatin in breast cancer cells.
- VRK1 (Serine/threonine-protein kinase VRK1) acts, with unknown effect, on [this protein family] by phosphorylation.
  Evidence (PMID 17938195; Homo sapiens): We show that [this protein family] is phosphorylated by vaccinia-related kinase 1 (vrk1). Direct phosphorylation of thr3 and ser10 in h3 by vrk1 both in vitro and in vivo was observed. Loss of vrk1 activity was associated with a marked decrease in h3 phosphorylation during mitosis.

Regulated entity: Histone H3
Identifier: SIGNOR-PF69
Members: H3Y1, H3Y2, H3C1, H3-3A, H3-4, H3-2, H3-5, H3C15